Curated chemical-gene interactions, Comparative Toxicogenomics Database
Organism: Danio rerio

The compound results in increased expression of mRNA:
- ahsa1b, dnaja, gstp1.2, hsp70.3, hsp70l, hsp90aa1.1, prdx1, slc2a5 (PMID 17961207)
- cat, mt-co1, gpx1a, keap1a, nfe2l2a, sod1, sod2 (PMID 24905690)

The compound results in decreased expression of mRNA:
- keap1a, ogg1, polb (PMID 39402722)
- bcl2a, ucp2 (PMID 24905690)

The compound results in increased expression of protein:
- hmox1a, hsp70.3, keap1a, nfe2l2a, nqo1 (PMID 24905690)

The compound affects the activity of protein:
- cat, gsr (PMID 24905690)

Interactions in context:
- [the compound co-treated with potassium chromate(VI)] results in decreased expression of APEX1 mRNA (PMID 39402722)
- [the compound co-treated with potassium chromate(VI)] results in increased expression of BAXA mRNA (PMID 39402722)
- [the compound co-treated with potassium chromate(VI)] results in decreased expression of BCL2A mRNA (PMID 39402722)
- [the compound co-treated with potassium chromate(VI)] results in decreased expression of BRCA2 mRNA (PMID 39402722)
- [the compound co-treated with potassium chromate(VI)] results in increased expression of CASP3A mRNA (PMID 39402722)
- [the compound co-treated with potassium chromate(VI)] results in increased expression of CASP9 mRNA (PMID 39402722)
- [the compound co-treated with Amoxicillin] results in increased activity of CAT protein (PMID 39910692)
- [the compound co-treated with Sodium Fluoride] promotes the reaction [Amoxicillin results in increased activity of CAT protein] (PMID 39910692)
- the compound promotes the reaction [Amoxicillin results in increased expression of CAT mRNA] (PMID 39910692)
- the compound promotes the reaction [Sodium Fluoride promotes the reaction [Amoxicillin results in increased activity of CAT protein]] (PMID 39910692)
- the compound promotes the reaction [Sodium Fluoride promotes the reaction [Amoxicillin results in increased expression of CAT mRNA]] (PMID 39910692)
- [the compound results in increased abundance of Arsenic] affects the reaction [[potassium chromate(VI) results in increased abundance of Chromium] which affects the activity of CAT protein] (PMID 38402821)
- [[the compound results in increased abundance of Arsenic] co-treated with [Sodium Fluoride results in increased abundance of Fluorides]] results in increased activity of CAT protein (PMID 31195325)
- [the compound results in increased abundance of Arsenic] which affects the activity of CAT protein (PMID 38402821)
- [the compound results in increased abundance of Arsenic] which results in increased activity of CAT protein (PMID 31195325)
- [potassium chromate(VI) results in increased abundance of Chromium] affects the reaction [[the compound results in increased abundance of Arsenic] which affects the activity of CAT protein] (PMID 38402821)
- Sodium Fluoride promotes the reaction [the compound promotes the reaction [Amoxicillin results in increased expression of CAT mRNA]] (PMID 39910692)
- [the compound co-treated with potassium chromate(VI)] results in decreased expression of CREB1A mRNA (PMID 39402722)
- [the compound results in increased abundance of Arsenic] affects the reaction [[potassium chromate(VI) results in increased abundance of Chromium] which results in decreased expression of CYP1A mRNA] (PMID 38402821)
- [the compound results in increased abundance of Arsenic] which results in decreased expression of CYP1A mRNA (PMID 38402821)
- [potassium chromate(VI) results in increased abundance of Chromium] affects the reaction [[the compound results in increased abundance of Arsenic] which results in decreased expression of CYP1A mRNA] (PMID 38402821)
- [the compound co-treated with Amoxicillin co-treated with Sodium Fluoride] results in increased expression of GPX1A mRNA (PMID 39910692)
- [the compound co-treated with Amoxicillin] results in increased expression of GPX1A mRNA (PMID 39910692)
- the compound inhibits the reaction [Amoxicillin results in increased expression of GPX1A mRNA] (PMID 39910692)
- [[the compound results in increased abundance of Arsenic] co-treated with [Sodium Fluoride results in increased abundance of Fluorides]] results in increased expression of GPX1A mRNA (PMID 31195325)
- [the compound results in increased abundance of Arsenic] which affects the expression of GPX1A mRNA (PMID 31195325)
- [the compound co-treated with Amoxicillin] results in increased expression of HMOX1A mRNA (PMID 39910692)
- [the compound co-treated with Sodium Fluoride co-treated with Amoxicillin] results in increased expression of HMOX1A mRNA (PMID 39910692)
- the compound inhibits the reaction [Amoxicillin results in increased expression of HMOX1A mRNA] (PMID 39910692)
- the compound inhibits the reaction [Sodium Fluoride promotes the reaction [Amoxicillin results in increased expression of HMOX1A mRNA]] (PMID 39910692)
- [the compound results in increased abundance of Arsenic] affects the reaction [[potassium chromate(VI) results in increased abundance of Chromium] which affects the expression of HMOX1A mRNA] (PMID 38402821)
- [the compound results in increased abundance of Arsenic] which results in increased expression of HMOX1A mRNA (PMID 38402821)
- [potassium chromate(VI) results in increased abundance of Chromium] affects the reaction [[the compound results in increased abundance of Arsenic] which results in increased expression of HMOX1A mRNA] (PMID 38402821)
- [Sodium Fluoride co-treated with the compound] inhibits the reaction [Amoxicillin results in increased expression of HMOX1A mRNA] (PMID 39910692)
- [the compound co-treated with Sodium Fluoride co-treated with Amoxicillin] results in decreased expression of KEAP1A mRNA (PMID 39910692)
- the compound inhibits the reaction [Sodium Fluoride promotes the reaction [Amoxicillin results in decreased expression of KEAP1A mRNA]] (PMID 39910692)
- the compound promotes the reaction [Amoxicillin results in decreased expression of KEAP1A mRNA] (PMID 39910692)
- [the compound results in increased abundance of Arsenic] affects the reaction [[potassium chromate(VI) results in increased abundance of Chromium] which results in decreased expression of KEAP1A mRNA] (PMID 38402821)
- [[the compound results in increased abundance of Arsenic] co-treated with [Sodium Fluoride results in increased abundance of Fluorides]] results in decreased expression of KEAP1A mRNA (PMID 31195325)
- [the compound results in increased abundance of Arsenic] which results in decreased expression of KEAP1A mRNA (PMID 31195325, 38402821)
- potassium chromate(VI) inhibits the reaction [the compound results in decreased expression of KEAP1A mRNA] (PMID 39402722)
- [potassium chromate(VI) results in increased abundance of Chromium] affects the reaction [[the compound results in increased abundance of Arsenic] which results in decreased expression of KEAP1A mRNA] (PMID 38402821)
- Sodium Fluoride inhibits the reaction [the compound promotes the reaction [Amoxicillin results in decreased expression of KEAP1A mRNA]] (PMID 39910692)
- [the compound co-treated with potassium chromate(VI)] results in increased expression of NFE2L2A mRNA (PMID 39402722)
- [the compound co-treated with potassium chromate(VI)] results in increased expression of NFE2L2A protein (PMID 39402722)
- the compound promotes the reaction [Amoxicillin results in increased expression of NFE2L2A mRNA] (PMID 39910692)
- the compound promotes the reaction [[Sodium Fluoride co-treated with Amoxicillin] results in increased expression of NFE2L2A mRNA] (PMID 39910692)
- [[the compound results in increased abundance of Arsenic] co-treated with [Sodium Fluoride results in increased abundance of Fluorides]] affects the expression of NFE2L2A mRNA (PMID 31195325)
- [[the compound results in increased abundance of Arsenic] co-treated with [Sodium Fluoride results in increased abundance of Fluorides]] affects the expression of NFE2L2A protein (PMID 31195325)
- [the compound results in increased abundance of Arsenic] promotes the reaction [[potassium chromate(VI) results in increased abundance of Chromium] which results in increased expression of NFE2L2A mRNA] (PMID 38402821)
- [the compound results in increased abundance of Arsenic] which affects the expression of and affects the localization of NFE2L2A protein (PMID 31195325)
- [the compound results in increased abundance of Arsenic] which results in increased expression of NFE2L2A mRNA (PMID 31195325, 38402821)
- [potassium chromate(VI) results in increased abundance of Chromium] promotes the reaction [[the compound results in increased abundance of Arsenic] which results in increased expression of NFE2L2A mRNA] (PMID 38402821)
- [Sodium Fluoride co-treated with the compound] promotes the reaction [Amoxicillin results in increased expression of NFE2L2A mRNA] (PMID 39910692)
- Sodium Fluoride promotes the reaction [the compound promotes the reaction [Amoxicillin results in increased expression of NFE2L2A mRNA]] (PMID 39910692)
- [the compound co-treated with potassium chromate(VI)] results in increased expression of NQO1 mRNA (PMID 39402722)
- [the compound co-treated with Sodium Fluoride co-treated with Amoxicillin] results in increased expression of NQO1 mRNA (PMID 39910692)
- the compound promotes the reaction [Amoxicillin results in increased expression of NQO1 mRNA] (PMID 39910692)
- [the compound results in increased abundance of Arsenic] affects the reaction [[potassium chromate(VI) results in increased abundance of Chromium] which results in increased expression of NQO1 mRNA] (PMID 38402821)
- [[the compound results in increased abundance of Arsenic] co-treated with [Sodium Fluoride results in increased abundance of Fluorides]] affects the expression of NQO1 mRNA (PMID 31195325)
- [the compound results in increased abundance of Arsenic] which results in increased expression of NQO1 mRNA (PMID 31195325, 38402821)
- [potassium chromate(VI) results in increased abundance of Chromium] affects the reaction [[the compound results in increased abundance of Arsenic] which results in increased expression of NQO1 mRNA] (PMID 38402821)
- [[potassium chromate(VI) results in increased abundance of Chromium] co-treated with [the compound results in increased abundance of Arsenic]] results in increased expression of NQO1 protein (PMID 38402821)
- Sodium Fluoride inhibits the reaction [the compound promotes the reaction [Amoxicillin results in increased expression of NQO1 mRNA]] (PMID 39910692)
- [the compound co-treated with potassium chromate(VI)] results in increased expression of OGG1 mRNA (PMID 39402722)
- potassium chromate(VI) inhibits the reaction [the compound results in decreased expression of OGG1 mRNA] (PMID 39402722)
- potassium chromate(VI) inhibits the reaction [the compound results in decreased expression of POLB mRNA] (PMID 39402722)
- [[the compound results in increased abundance of Arsenic] co-treated with [Sodium Fluoride results in increased abundance of Fluorides]] affects the expression of SOD1 mRNA (PMID 31195325)
- [the compound results in increased abundance of Arsenic] which results in decreased expression of SOD1 mRNA (PMID 31195325)
- [the compound results in increased abundance of Arsenic] affects the reaction [[potassium chromate(VI) results in increased abundance of Chromium] which results in increased expression of SOD2 mRNA] (PMID 38402821)
- [[the compound results in increased abundance of Arsenic] co-treated with [Sodium Fluoride results in increased abundance of Fluorides]] results in decreased expression of SOD2 mRNA (PMID 31195325)
- [the compound results in increased abundance of Arsenic] which affects the expression of SOD2 mRNA (PMID 31195325)
- [the compound results in increased abundance of Arsenic] which results in increased expression of SOD2 mRNA (PMID 38402821)
- [potassium chromate(VI) results in increased abundance of Chromium] affects the reaction [[the compound results in increased abundance of Arsenic] which results in increased expression of SOD2 mRNA] (PMID 38402821)
- the compound promotes the reaction [potassium chromate(VI) results in increased expression of TP53 mRNA] (PMID 39402722)
- [the compound results in increased abundance of Arsenic] which results in increased expression of TXN mRNA (PMID 31310794)

Effects on cell and tissue processes:
- [[the compound results in increased abundance of Arsenic] co-treated with [Sodium Fluoride results in increased abundance of Fluorides]] results in increased apoptotic chromosome condensation, in Hepatocytes (PMID 31195325)
- [the compound results in increased abundance of Arsenic] which results in increased apoptotic chromosome condensation, in Hepatocytes (PMID 31195325)
- [the compound results in increased abundance of Arsenic] which results in increased apoptotic chromosome condensation, in Liver (PMID 38402821)
- [[potassium chromate(VI) results in increased abundance of Chromium] co-treated with [the compound results in increased abundance of Arsenic]] results in increased apoptotic chromosome condensation, in Liver (PMID 38402821)
- [the compound results in increased abundance of Arsenic] affects the reaction [[[potassium chromate(VI) results in increased abundance of Chromium] which affects catalase activity] which affects the activity of CAT protein], in Liver (PMID 38402821)
- [the compound results in increased abundance of Arsenic] which affects catalase activity, in Liver (PMID 38402821)
- [[the compound results in increased abundance of Arsenic] which affects catalase activity] which affects the activity of CAT protein, in Liver (PMID 38402821)
- [potassium chromate(VI) results in increased abundance of Chromium] affects the reaction [[[the compound results in increased abundance of Arsenic] which affects catalase activity] which affects the activity of CAT protein], in Liver (PMID 38402821)
- the compound inhibits the reaction [[Amoxicillin affects glutathione metabolic process] which results in increased abundance of Glutathione], in Kidney (PMID 39910692)
- [[the compound results in increased abundance of Arsenic] co-treated with [Sodium Fluoride results in increased abundance of Fluorides]] affects glutathione metabolic process, in Liver (PMID 31195325)
- [[[the compound results in increased abundance of Arsenic] co-treated with [Sodium Fluoride results in increased abundance of Fluorides]] affects glutathione metabolic process] which results in decreased abundance of Glutathione, in Liver (PMID 31195325)
- [the compound results in increased abundance of Arsenic] which affects glutathione metabolic process, in Liver (PMID 31195325, 38402821)
- [[the compound results in increased abundance of Arsenic] which affects glutathione metabolic process] which results in decreased abundance of Glutathione, in Liver (PMID 31195325)
- [[the compound results in increased abundance of Arsenic] which affects glutathione metabolic process] which results in increased abundance of Glutathione, in Liver (PMID 38402821)
- [potassium chromate(VI) results in increased abundance of Chromium] affects the reaction [[[the compound results in increased abundance of Arsenic] which affects glutathione metabolic process] which results in increased abundance of Glutathione], in Liver (PMID 38402821)
- [Sodium Fluoride co-treated with the compound] promotes the reaction [[Amoxicillin affects glutathione metabolic process] which results in increased abundance of Glutathione], in Kidney (PMID 39910692)
- [the compound co-treated with Amoxicillin] results in increased leukocyte migration involved in inflammatory response, in Kidney (PMID 39910692)
- [[potassium chromate(VI) results in increased abundance of Chromium] co-treated with [the compound results in increased abundance of Arsenic]] results in increased leukocyte migration involved in inflammatory response, in Liver (PMID 38402821)
- [[the compound results in increased abundance of Arsenic] co-treated with [Sodium Fluoride results in increased abundance of Fluorides]] affects lipid catabolic process, in Liver (PMID 31195325)
- [[[the compound results in increased abundance of Arsenic] co-treated with [Sodium Fluoride results in increased abundance of Fluorides]] affects lipid catabolic process] which results in increased abundance of Glutathione, in Liver (PMID 31195325)
- [the compound results in increased abundance of Arsenic] which affects lipid catabolic process, in Liver (PMID 31195325)
- [[the compound results in increased abundance of Arsenic] which affects lipid catabolic process] which results in increased abundance of Malondialdehyde, in Liver (PMID 31195325)
- [Amoxicillin co-treated with the compound] results in increased lipid oxidation, in Kidney (PMID 39910692)
- [[Amoxicillin co-treated with the compound] results in increased lipid oxidation] which results in increased abundance of Malondialdehyde, in Kidney (PMID 39910692)
- [the compound co-treated with Sodium Fluoride] promotes the reaction [[Amoxicillin results in increased lipid oxidation] which results in increased abundance of Malondialdehyde], in Kidney (PMID 39910692)
- the compound promotes the reaction [[[Amoxicillin co-treated with Sodium Fluoride] results in increased lipid oxidation] which results in increased abundance of Malondialdehyde], in Kidney (PMID 39910692)
- [the compound results in increased abundance of Arsenic] promotes the reaction [[[potassium chromate(VI) results in increased abundance of Chromium] which results in increased lipid oxidation] which results in increased abundance of Malondialdehyde], in Liver (PMID 38402821)
- [the compound results in increased abundance of Arsenic] which results in increased lipid oxidation, in Liver (PMID 38402821)
- [[the compound results in increased abundance of Arsenic] which results in increased lipid oxidation] which results in increased abundance of Malondialdehyde, in Liver (PMID 38402821)
- [[potassium chromate(VI) results in increased abundance of Chromium] co-treated with [the compound results in increased abundance of Arsenic]] results in increased lipid oxidation, in Liver (PMID 38402821)
- [[[potassium chromate(VI) results in increased abundance of Chromium] co-treated with [the compound results in increased abundance of Arsenic]] results in increased lipid oxidation] which results in increased abundance of Malondialdehyde, in Liver (PMID 38402821)
- [potassium chromate(VI) results in increased abundance of Chromium] promotes the reaction [[[the compound results in increased abundance of Arsenic] which results in increased lipid oxidation] which results in increased abundance of Malondialdehyde], in Liver (PMID 38402821)
- Sodium Fluoride promotes the reaction [[[Amoxicillin co-treated with the compound] results in increased lipid oxidation] which results in increased abundance of Malondialdehyde], in Kidney (PMID 39910692)
- [the compound co-treated with Amoxicillin] results in increased necrotic cell death, in Kidney (PMID 39910692)
- [[potassium chromate(VI) results in increased abundance of Chromium] co-treated with [the compound results in increased abundance of Arsenic]] results in increased necrotic cell death, in Liver (PMID 38402821)
- [the compound co-treated with potassium chromate(VI)] results in increased negative regulation of catalase activity, in Kidney (PMID 39402722)
- the compound results in increased positive regulation of cellular response to oxidative stress, in Brain (PMID 24905690)
- [the compound co-treated with potassium chromate(VI)] results in increased positive regulation of glutathione biosynthetic process, in Kidney (PMID 39402722)
- [the compound co-treated with potassium chromate(VI)] results in increased positive regulation of lipid catabolic process, in Kidney (PMID 39402722)
- [the compound co-treated with potassium chromate(VI)] results in increased positive regulation of reactive oxygen species biosynthetic process, in Kidney (PMID 39402722)
- [Amoxicillin co-treated with the compound] results in increased reactive oxygen species metabolic process, in Kidney (PMID 39910692)
- [[Amoxicillin co-treated with the compound] results in increased reactive oxygen species metabolic process] which results in increased abundance of Reactive Oxygen Species, in Kidney (PMID 39910692)
- [the compound co-treated with Sodium Fluoride] promotes the reaction [[Amoxicillin results in increased reactive oxygen species metabolic process] which results in increased abundance of Reactive Oxygen Species], in Kidney (PMID 39910692)
- [[the compound results in increased abundance of Arsenic] co-treated with [Sodium Fluoride results in increased abundance of Fluorides]] affects reactive oxygen species metabolic process, in Hepatocytes, Intracellular Space (PMID 31195325)
- [[[the compound results in increased abundance of Arsenic] co-treated with [Sodium Fluoride results in increased abundance of Fluorides]] affects reactive oxygen species metabolic process] which results in increased abundance of Reactive Oxygen Species, in Hepatocytes, Intracellular Space (PMID 31195325)
- [the compound results in increased abundance of Arsenic] promotes the reaction [[[potassium chromate(VI) results in increased abundance of Chromium] which results in increased reactive oxygen species metabolic process] which results in increased abundance of Reactive Oxygen Species], in Liver (PMID 38402821)
- [the compound results in increased abundance of Arsenic] which affects reactive oxygen species metabolic process, in Hepatocytes, Intracellular Space (PMID 31195325)
- [[the compound results in increased abundance of Arsenic] which affects reactive oxygen species metabolic process] which results in increased abundance of Reactive Oxygen Species, in Hepatocytes, Intracellular Space (PMID 31195325)
- [the compound results in increased abundance of Arsenic] which results in increased reactive oxygen species metabolic process, in Liver (PMID 38402821)
- [[the compound results in increased abundance of Arsenic] which results in increased reactive oxygen species metabolic process] which results in increased abundance of Reactive Oxygen Species, in Liver (PMID 38402821)
- [potassium chromate(VI) results in increased abundance of Chromium] promotes the reaction [[[the compound results in increased abundance of Arsenic] which results in increased reactive oxygen species metabolic process] which results in increased abundance of Reactive Oxygen Species], in Liver (PMID 38402821)
- [[potassium chromate(VI) results in increased abundance of Chromium] co-treated with [the compound results in increased abundance of Arsenic]] affects regulation of cell size, in Liver (PMID 38402821)
- [[the compound results in increased abundance of Arsenic] co-treated with [Sodium Fluoride results in increased abundance of Fluorides]] results in increased vacuole organization, in Hepatocytes (PMID 31195325)
- [the compound results in increased abundance of Arsenic] which results in increased vacuole organization, in Hepatocytes (PMID 31195325)

Compound: Arsenic Trioxide (MeSH D000077237)
